MRTFA-AS1 (Homo sapiens): relations recorded in Comparative Toxicogenomics Database

MRTFA-AS1 is affected by silicon dioxide [PMID 34973136].